Pathway figure: Antioxidant mechanism of estrodiol
Paper: Menopause-Associated Depression: Impact of Oxidative Stress and Neuroinflammation on the Central Nervous System—A Review. Gengfan Liang, et al. Biomedicines. 2024 Jan;12(1). PMC10813042, F3
Text mining of the figure suggests these Homo sapiens genes: EGFR, SRC, SMAR, CAT

Caption: The antioxidant mechanism of estrodiol. (1) Estradiol binds to G-protein-coupled receptor 30 on the cell membrane. (2) GPR30 activation by estradiol elicited the SRC/EGFR/PI3K/Akt signaling pathway. (3) The activation of the GPR30/SRC/EGFR/PI3K/Akt signaling pathway leads to Nrf2 dissociation from Keap1. (4) Nrf2 translocates into the nucleus. Then the heterodimerization of NRF2 with small Maf proteins in AREs occurs and activates transcription of SOD, CAT, HO-1, GPxs, and so on. (5) Insufficient estrogen during perimenopause results in KEAP1-recruited CUL3, RBX, and NRF2 to degrade NRF2 through ubiquitination and ultimately leads to the decrease in antioxidant substances, while the increase in ROS leads to increased levels of oxidative stress and nerve damage in perimenopausal women
